Pathway figure: Schematic figure illustrating the signalling pathway activation with mechanical ventilation and endotoxaemia
Paper: Ethyl pyruvate attenuates ventilation‐induced diaphragm dysfunction through high‐mobility group box‐1 in a murine endotoxaemia model. Yung‐Yang Liu, et al. J Cell Mol Med. 2019 Aug;23(8):5679-5691. PMC6652995, Figure 7
Text mining of the figure suggests these Homo sapiens genes: FBXO32, IRF6, REL, TRIM63, RELA, HMGB1, SERPINE1, TLR4, RELB, NFKB1, NFKB2

Caption: Schematic figure illustrating the signalling pathway activation with mechanical ventilation and endotoxaemia. Endotoxin‐mediated augmentation of mechanical stretch‐induced inflammatory cytokine production and diaphragm injury was alleviated after the administration of ethyl pyruvate and anti‐HMGB1 antibody. HMGB1, high‐mobility group box‐1; LC3‐II, light chain 3‐II; LPS, lipopolysaccharide; MuRF‐1, muscle ring finger‐1; NF‐κB, nuclear factor κappa B; PAI‐1, plasminogen activator inhibitor‐1; ROS, reactive oxygen species; TLR4, toll‐like receptor 4; VIDD, ventilator‐induced diaphragm dysfunction. *Reference
